N-(2-amino-2-carboxyethyl)-L-glutamate synthase
Rhea reaction RHEA:52384

Enzyme classification: EC 2.5.1.140, N-(2-amino-2-carboxyethyl)-L-glutamate synthase
Equation: O-phospho-L-serine + L-glutamate = N-[(2S)-2-amino-2-carboxyethyl]-L-glutamate + phosphate + H(+)
Left side:
- O-phospho-L-serine [O-phosphonato-L-serine(2−)]: CHEBI:57524; formula C3H6NO6P, charge -2; SMILES [NH3+][C@@H](COP(=O)([O-])[O-])C(=O)[O-]
- L-glutamate [L-glutamate(1−)]: CHEBI:29985; formula C5H8NO4, charge -1; SMILES [NH3+][C@@H](CCC(=O)[O-])C(=O)[O-]
Right side:
- N-[(2S)-2-amino-2-carboxyethyl]-L-glutamate [N-[(2S)-2-amino-2-carboxyethyl]-L-glutamate(2−)]: CHEBI:134610; formula C8H12N2O6, charge -2; SMILES N[C@@H](C[NH2+][C@@H](CCC(=O)[O-])C(=O)[O-])C(=O)[O-]
- phosphate [hydrogenphosphate]: CHEBI:43474; formula HO4P, charge -2; SMILES O=P([O-])([O-])O
- H(+) [hydron]: CHEBI:15378; formula H, charge 1; SMILES [H+]
Reaction SMILES (left to right): [NH3+][C@@H](COP(=O)([O-])[O-])C(=O)[O-].[NH3+][C@@H](CCC(=O)[O-])C(=O)[O-]>>N[C@@H](C[NH2+][C@@H](CCC(=O)[O-])C(=O)[O-])C(=O)[O-].O=P([O-])([O-])O.[H+]
Status: approved, chemically balanced.
Cross-references: MetaCyc RXN-18395; KEGG R11705

Enzymes curated in Swiss-Prot (20 proteins, 20 organisms):
- Staphylococcus aureus (strain NCTC 8325 / PS 47): sbnA, N-(2-amino-2-carboxyethyl)-L-glutamate synthase (Q2G1N3; physiological direction left-to-right; experimental; PMID:24485762)
- Staphylococcus aureus (strain Newman): sbnA, N-(2-amino-2-carboxyethyl)-L-glutamate synthase (A6QDA0; physiological direction left-to-right; experimental; PMID:24485762, PMID:26794841)
- Cupriavidus metallidurans (strain ATCC 43123 / DSM 2839 / NBRC 102507 / CH34) (Ralstonia metallidurans): sbnA, N-(2-amino-2-carboxyethyl)-L-glutamate synthase (Q44004; by similarity)
- Ralstonia nicotianae (strain ATCC BAA-1114 / GMI1000) (Ralstonia solanacearum): sbnA, N-(2-amino-2-carboxyethyl)-L-glutamate synthase (Q8XSQ0; by similarity)
- Staphylococcus aureus (strain 04-02981): sbnA, N-(2-amino-2-carboxyethyl)-L-glutamate synthase (D3ERF5; by similarity)
- Staphylococcus aureus (strain COL): sbnA, N-(2-amino-2-carboxyethyl)-L-glutamate synthase (Q5HJQ3; by similarity)
- Staphylococcus aureus (strain ED98): sbnA, N-(2-amino-2-carboxyethyl)-L-glutamate synthase (D0K799; by similarity)
- Staphylococcus aureus (strain JH1): sbnA, N-(2-amino-2-carboxyethyl)-L-glutamate synthase (A6TXQ1; by similarity)
- Staphylococcus aureus (strain JH9): sbnA, N-(2-amino-2-carboxyethyl)-L-glutamate synthase (A5INY7; by similarity)
- Staphylococcus aureus (strain MRSA ST398 / isolate S0385): sbnA, N-(2-amino-2-carboxyethyl)-L-glutamate synthase (D2N3G7; by similarity)
- Staphylococcus aureus (strain MRSA252): sbnA, N-(2-amino-2-carboxyethyl)-L-glutamate synthase (Q6GKI9; by similarity)
- Staphylococcus aureus (strain MSSA476): sbnA, N-(2-amino-2-carboxyethyl)-L-glutamate synthase (Q6GD09; by similarity)
- Staphylococcus aureus (strain MW2): sbnA, N-(2-amino-2-carboxyethyl)-L-glutamate synthase (Q7A1Z6; by similarity)
- Staphylococcus aureus (strain Mu3 / ATCC 700698): sbnA, N-(2-amino-2-carboxyethyl)-L-glutamate synthase (A7WX68; by similarity)
- Staphylococcus aureus (strain Mu50 / ATCC 700699): sbnA, N-(2-amino-2-carboxyethyl)-L-glutamate synthase (Q932K9; by similarity)
- Staphylococcus aureus (strain N315): sbnA, N-(2-amino-2-carboxyethyl)-L-glutamate synthase (Q99X99; by similarity)
- Staphylococcus aureus (strain TW20 / 0582): sbnA, N-(2-amino-2-carboxyethyl)-L-glutamate synthase (D1GUM7; by similarity)
- Staphylococcus aureus (strain USA300 / TCH1516): sbnA, N-(2-amino-2-carboxyethyl)-L-glutamate synthase (A8YZ41; by similarity)
- Staphylococcus aureus (strain USA300): sbnA, N-(2-amino-2-carboxyethyl)-L-glutamate synthase (Q2FKE3; by similarity)
- Staphylococcus aureus (strain bovine RF122 / ET3-1): sbnA, N-(2-amino-2-carboxyethyl)-L-glutamate synthase (Q2YUU0; by similarity)

Literature: PMID:37405487, PMID:26794841, PMID:24485762, PMID:21906287
